Inositol (MI = myo-Inositol) is a sugar alcohol that can be catabolised by many organisms. It and it's isomers play also an important role as structural elements for a number of secondary messengers in eukaryotic cells, including inositol phosphates, phosphatidylinositol (PI) and phosphatidylinositol phosphate (PIP) lipids.

These are the curators' notes on the SEED subsystem Inositol catabolism.